Candidate Homo sapiens genes, from OCR of the figure and alias matching: HMGB1, CXCR4, TLR4, CXCL12, FOXP3, OGG1

Caption: Apoptotic tumor cells release HMGB1, which binds to TLR4 and RAGE on dendritic cell surfaces to activate the NF‐κB signaling pathway, thereby inducing ICD. This process triggers CD8+ T cell proliferation via TCR‐MHC II complex‐mediated activation and enhances effector functions through CD80/CD86 co‐stimulatory molecules. Notably, HMGB1 simultaneously regulates immunosuppressive microenvironments by suppressing regulatory T cell differentiation via the STAT5 signaling pathway while modulating the functional status of MDSCs, consequently dampening CD8+ T cell antitumor activity. In DNA repair mechanisms, HMGB1 enhances tumor cell DNA damage repair capacity by regulating key enzymes XPC and OGG1 in NER and BER pathways. This repair activity establishes a dynamic equilibrium with cisplatin‐induced DNA damage, with the p53 protein exerting critical transcriptional regulation over this process (created with BioGDP.com)
Paper: Dualistic Roles of High Mobility Group Box 1 in Cancer and Inflammation. Wen Zeng, et al. Cancer Med. 2025 Dec;14(23). PMC12682395, F5
Pathway figure: Apoptotic tumor cells release HMGB1, which binds to TLR4 and RAGE on dendritic cell surfaces to activate the NF‐KB signaling pathway, thereby inducing ICD
